A biosynthetic gene cluster
Organism: Streptomyces sp. NRRL B-1347 (NCBI taxon 1476877)
Biosynthetic class: NRPS, Type I; PKS
Locus: BK010852.1
Annotation: completeness unknown, quality questionable.

Genes, in cluster order
- detF (DAC80528.1; 1286 aa, + strand): peptide synthetase. predicted role: biosynthetic; domain order Condensation_LCL - AMP-binding - PCP - Thioesterase
- detG (DAC80529.1; 3047 aa, + strand): malonyl CoA-acyl carrier protein transacylase. predicted role: biosynthetic; domain order AMP-binding - PCP - Condensation_LCL - AMP-binding - PCP - PKS_KS(Hybrid-KS) - PKS_KR - PP-binding - Thioesterase; EC 2.3.1.39
- DAC80530.1 (351 aa, + strand): hypothetical protein
- DAC80531.1 (207 aa, + strand): hypothetical protein
- tauD (DAC80532.1; 290 aa, + strand): alpha-ketoglutarate-dependent taurine dioxygenase. predicted role: biosynthetic, additional; domain order TauD; EC 1.14.11.17

References: doi:10.1101/445270, doi:10.1038/s41589-019-0400-9

This cluster makes detoxin N2, detoxin N3 (MIBiG BGC0001878).

Compounds
- detoxin N2: SMILES [H]C1CCN(C(=O)[C@@H](N)C(C)CC)[C@]1([H])C(CC(O)=O)OC(=O)[C@H](CC1=CC=C(O)C=C1)NC([H])=O; structure evidence: MS/MS [doi:10.1038/s41589-019-0400-9]
- detoxin N3: SMILES [H]C(=O)N[C@@H](CC1=CC=C(O)C=C1)C(=O)OC(CC(O)=O)[C@]1([H])[C@@H](CCN1C(=O)[C@@H](N)C(C)CC)OC(C)=O; structure evidence: MS/MS [doi:10.1038/s41589-019-0400-9]